A compound

Properties:
- Formula: C12H21N3O5S3
- Exact mass: 383.0643
- Mol weight: 383.51

The compound described above: Brinzolamide
KEGG compound C07760

Comment:
- Same as: D00652

Cross-references:
- CAS: 138890-62-7
- PubChem: 9962
- PDB-CCD: BZ1[PDBj]
- NIKKAJI: J1.143.859H
